PPP1R2 (protein phosphatase 1 regulatory inhibitor subunit 2)
Homo sapiens, PhosphoSitePlus regulatory sites

Protein type: Inhibitor; Motility/polarity/chemotaxis; Protein phosphatase, regulatory subunit
UniProt: P41236

Modified sites with a known effect (6):
- S44 phosphorylation: DEELSKKsQKWDEMN | process: cell cycle regulation | protein binding: PPP1CA (disrupted) | note: in response to IR-induced DNA damage | PMID 18250156
- S72 phosphorylation: LMKIDEPsTPYHSMM | domain IPP-2 | process: cell motility, altered | PMID 26590424
- T73 phosphorylation: MKIDEPStPYHSMMG | domain IPP-2 | function: intracellular localization; protein conformation; enzymatic activity, induced | process: cell cycle regulation | protein binding: PPP1R2 (induced) | PMID 18062707; 22982244; 9405437
- S87 phosphorylation: GDDEDACsDTEATEA | domain IPP-2 | function: intracellular localization | note: Phosphorylation is required for nuclear localization during S phase. | PMID 9405437
- S121 phosphorylation: YRIQEQEsSGEEDSD | domain IPP-2 | function: intracellular localization | note: Phosphorylation is required for nuclear localization during S phase. | PMID 9405437
- S122 phosphorylation: RIQEQESsGEEDSDL | domain IPP-2 | function: intracellular localization | note: Phosphorylation is required for nuclear localization during S phase. | PMID 9405437
